Reaction class: C2c-C5a:N2b+*-*+O5a:N1a+N1b-N1a+N1b
KEGG reaction class RC01044 (atom-type changes at the reaction centre, the different atoms and the matched atoms)

## Substrate-product pairs
- L-Citrulline / N(omega)-Hydroxyarginine

## Reactions
- NADPH + 2 N(omega)-Hydroxyarginine + 2 Oxygen + H+ <=> NADP+ + 2 Nitric oxide + 2 L-Citrulline + 2 H2O (R00111)
- 2 N(omega)-Hydroxyarginine + NADH + H+ + 2 Oxygen <=> 2 L-Citrulline + 2 Nitric oxide + NAD+ + 2 H2O (R10108)
- 2 N(omega)-Hydroxyarginine + Reduced flavodoxin + 2 Oxygen <=> 2 L-Citrulline + 2 Nitric oxide + Oxidized flavodoxin + 2 H2O (R11713)

## Orthologs
- nitric-oxide synthase, bacterial [EC:1.14.14.47] (K00491)
- nitric-oxide synthase, brain [EC:1.14.13.39] (K13240)
- nitric-oxide synthase, inducible [EC:1.14.13.39] (K13241)
- nitric-oxide synthase, endothelial [EC:1.14.13.39] (K13242)
- nitric-oxide synthase, plant [EC:1.14.13.39] (K13427)
